# Selegiline hydrochloride (JAN/USP)
KEGG drug D00785
Also called: Eldepryl (TN)

Properties
Formula: C13H17N. HCl
Exact mass: 223.1128
Mol weight: 223.74

Efficacy
Antiparkinsonian, Antidyskinetic, Monoamine oxidase B (MAO-B) inhibitor

Diseases
Parkinson disease

Targets
MAOB

Pathways of the targets
Serotonergic synapse (hsa04726)
Dopaminergic synapse (hsa04728)

Metabolism
Enzyme: CYP2B6, CYP2D6, CYP3A4; CYP2A6

Class
Neuropsychiatric agent
DG01568  MAO inhibitor
DG01512  Monoamine oxidase B inhibitor
DG01967  Antiparkinson agent
Metabolizing enzyme substrate
DG01638  CYP2A6 substrate
DG02919  CYP2B6 substrate
DG01644  CYP2D6 substrate
DG01633  CYP3A/CYP3A4 substrate
DG02913  CYP3A4 substrate

Classification
Anatomical Therapeutic Chemical (ATC) classification > N NERVOUS SYSTEM > N04 ANTI-PARKINSON DRUGS > N04B DOPAMINERGIC AGENTS > N04BD Monoamine oxidase B inhibitors > N04BD01 Selegiline
USP drug classification > Antiparkinson Agents > Monoamine Oxidase B (MAO-B) Inhibitors > Selegiline
Therapeutic category of drugs in Japan > 1  Agents affecting nervous system and sensory organs > 11  Agents affecting central nervous system > 116  Antiparkinsonian agents > 1169  Others
Drug groups > Neuropsychiatric agent > DG01568  MAO inhibitor > DG01512  Monoamine oxidase B inhibitor > DG00864  Selegiline
Drug groups > Neuropsychiatric agent > DG01967  Antiparkinson agent > DG00864  Selegiline
Drug groups > Metabolizing enzyme substrate > DG01638  CYP2A6 substrate > DG00864  Selegiline
Drug groups > Metabolizing enzyme substrate > DG02919  CYP2B6 substrate > DG00864  Selegiline
Drug groups > Metabolizing enzyme substrate > DG01644  CYP2D6 substrate > DG00864  Selegiline
Drug groups > Metabolizing enzyme substrate > DG01633  CYP3A/CYP3A4 substrate > DG02913  CYP3A4 substrate > DG00864  Selegiline
Target-based classification of drugs > Enzymes > Oxidoreductases (EC1) > Amine oxidases > MAOB
Drug metabolizing enzymes and transporters [br08309.html] > Drug metabolizing enzymes

Comment
Antiparkinsonian in combination with levodopa/carbidopa
Therapeutic category: 1169
ATC code: N04BD01
Chemical structure group: DG00864
Product (DG00864): D03731<US> D00785<JP/US>

Cross-references
CAS: 14611-52-0
PubChem: 7847850
ChEBI: 9087
LigandBox: D00785
J-GLOBAL: J417.609J
